Transcription factor: NR5A2 (nuclear receptor subfamily 5 group A member 2)
Organism: Homo sapiens
Source: TRRUST v2
Content: regulatory links found by sentence-based text mining and checked by hand

Activated targets (7):
- ABCG5 (ATP binding cassette subfamily G member 5): PMID 15121760
- STAR (steroidogenic acute regulatory protein): PMID 19022561
- ABCG8 (ATP binding cassette subfamily G member 8): PMID 15121760
- NR5A2 (nuclear receptor subfamily 5 group A member 2): PMID 18191017
- CETP (cholesteryl ester transfer protein): PMID 11331284
- HSD3B2 (hydroxy-delta-5-steroid dehydrogenase, 3 beta- and steroid delta-isomerase 2): PMID 19022561, 23874725
- CYP11B1 (cytochrome P450 family 11 subfamily B member 1): PMID 11564608

Targets, direction not stated (5):
- ABCB11 (ATP binding cassette subfamily B member 11): PMID 18270374
- CCNE1 (cyclin E1): PMID 19041685
- CYP11A1 (cytochrome P450 family 11 subfamily A member 1): PMID 19067654
- CYP19A1 (cytochrome P450 family 19 subfamily A member 1): PMID 11927588
- SLC10A2 (solute carrier family 10 member 2): PMID 12456679
